Peptidoglycan biosynthesis in Alkaliphilus metalliredigens (strain QYMF)

Class: Cell wall biogenesis

Member: Phospho-N-acetylmuramoyl-pentapeptide-transferase, gene mraY (Amet_2882), UniProt A6TS64, EC 2.7.8.13
  UDP-N-acetyl-alpha-D-muramoyl-L-alanyl-gamma-D-glutamyl-meso-2,6-diaminopimeloyl-D-alanyl-D-alanine + di-trans,octa-cis-undecaprenyl phosphate = di-trans,octa-cis-undecaprenyl diphospho-N-acetyl-alpha-D-muramoyl-L-alanyl-D-glutamyl-meso-2,6-diaminopimeloyl-D-alanyl-D-alanine + UMP [RHEA:28386]
  Cofactors: Mg(2+)
  Location: Cell membrane; Multi-pass membrane protein
  Evidence for the pathway: by sequence model
Member: UDP-N-acetylenolpyruvoylglucosamine reductase, gene murB (Amet_4093), UniProt A6TVF6, EC 1.3.1.98
  UDP-N-acetyl-alpha-D-muramate + NADP(+) = UDP-N-acetyl-3-O-(1-carboxyvinyl)-alpha-D-glucosamine + NADPH + H(+) [RHEA:12248]
  Cofactors: FAD
  Location: Cytoplasm
  Evidence for the pathway: by sequence model
Member: UDP-N-acetylmuramate--L-alanine ligase, gene murC (Amet_0153), UniProt A6TJM2, EC 6.3.2.8
  UDP-N-acetyl-alpha-D-muramate + L-alanine + ATP = UDP-N-acetyl-alpha-D-muramoyl-L-alanine + ADP + phosphate + H(+) [RHEA:23372]
  Location: Cytoplasm
  Function: Cell wall formation.
  Evidence for the pathway: by sequence model
Member: UDP-N-acetylmuramoylalanine--D-glutamate ligase, gene murD (Amet_2881), UniProt A6TS63, EC 6.3.2.9
  UDP-N-acetyl-alpha-D-muramoyl-L-alanine + D-glutamate + ATP = UDP-N-acetyl-alpha-D-muramoyl-L-alanyl-D-glutamate + ADP + phosphate + H(+) [RHEA:16429]
  Location: Cytoplasm
  Evidence for the pathway: by sequence model
Member: UDP-N-acetylmuramoyl-L-alanyl-D-glutamate--2,6-diaminopimelate ligase, gene murE (Amet_2884), UniProt A6TS66, EC 6.3.2.13
  UDP-N-acetyl-alpha-D-muramoyl-L-alanyl-D-glutamate + meso-2,6-diaminopimelate + ATP = UDP-N-acetyl-alpha-D-muramoyl-L-alanyl-gamma-D-glutamyl-meso-2,6-diaminopimelate + ADP + phosphate + H(+) [RHEA:23676]
  Cofactors: Mg(2+)
  Location: Cytoplasm
  Evidence for the pathway: by sequence model
Member: UDP-N-acetylglucosamine--N-acetylmuramyl-(pentapeptide) pyrophosphoryl-undecaprenol N-acetylglucosamine transferase, gene murG (Amet_2879), UniProt A6TS61, EC 2.4.1.227
  di-trans,octa-cis-undecaprenyl diphospho-N-acetyl-alpha-D-muramoyl-L-alanyl-D-glutamyl-meso-2,6-diaminopimeloyl-D-alanyl-D-alanine + UDP-N-acetyl-alpha-D-glucosamine = di-trans,octa-cis-undecaprenyl diphospho-[N-acetyl-alpha-D-glucosaminyl-(1->4)]-N-acetyl-alpha-D-muramoyl-L-alanyl-D-glutamyl-meso-2,6-diaminopimeloyl-D-alanyl-D-alanine + UDP + H(+) [RHEA:31227]
  Location: Cell membrane; Peripheral membrane protein; Cytoplasmic side
  Evidence for the pathway: by sequence model
